MNXR158324: HMR 0359

Reaction: H(+) (MNXM1) [side 1] + ADP (MNXM40333) [side 1] + all-cis-8,11,14,17-icosatetraenoic acid (MNXM8573) [side 2] + phosphate (MNXM9) [side 1] = ATP (MNXM3) [side 1] + all-cis-8,11,14,17-icosatetraenoic acid (MNXM8573) [side 1] + H2O (WATER) [side 1]
Mass and charge balanced. Transport between compartments.
Compounds:
- H(+) (MNXM1; mnx:PROTON), H, charge 1, SMILES [H+]
- ADP (MNXM40333; chebi:456216), C10H12N5O10P2, charge -3, SMILES NC1=NC=NC2=C1N=CN2[C@@H]1O[C@H](COP(=O)([O-])OP(=O)([O-])[O-])[C@@H](O)[C@H]1O
- all-cis-8,11,14,17-icosatetraenoic acid (MNXM8573; chebi:71488), C20H32O2, charge 0, SMILES CC/C=C\C/C=C\C/C=C\C/C=C\CCCCCCC(=O)O
- phosphate (MNXM9; chebi:43474), HO4P, charge -2, SMILES [H]OP(=O)([O-])[O-]
- ATP (MNXM3; chebi:30616), C10H12N5O13P3, charge -4, SMILES NC1=NC=NC2=C1N=CN2[C@@H]1O[C@H](COP(=O)([O-])OP(=O)([O-])OP(=O)([O-])[O-])[C@@H](O)[C@H]1O
- H2O (WATER; mnx:WATER), H2O, charge 0, SMILES [H]O[H]

The same reaction in each source database:
- BiGG HMR_0359 (HMR 0359): ADP C10H12N5O10P2 [cytosol] + H+ [cytosol] + Phosphate [cytosol] + Eicosatetranoic acid [extracellular] = ATP C10H12N5O13P3 [cytosol] + H2O H2O [cytosol] + Eicosatetranoic acid [cytosol]
- VMH HMR_0359: Water [cytosol] + ATP [cytosol] + eicosatetranoic acid [cytosol] => h [cytosol] + ADP [cytosol] + hydrogenphosphate [cytosol] + eicosatetranoic acid [extracellular]
